MNXR184324: reaction in the MetaNetX namespace

Reaction: pentabromopseudilin + 2 Oxidized-ferredoxins + 2 H2O = 2,3,4-tribromo-1H-pyrrole + 2 H(+) + 2,4-dibromophenol + 2 Reduced-ferredoxins + O2
Mass and charge balanced.
Compounds:
- pentabromopseudilin (MNXM107636; chebi:70619), C10H4Br5NO, charge 0, SMILES OC1=C(Br)C=C(Br)C=C1C1=C(Br)C(Br)=C(Br)N1
- Oxidized-ferredoxins (MNXM588581; seedM:cpd27757), Fe2S2*8, charge 6, SMILES [*][*][Fe+3]1([*][*])S[Fe+3]([*][*])([*][*])S1
- H2O (WATER; mnx:WATER), H2O, charge 0, SMILES [H]O[H]
- 2,3,4-tribromo-1H-pyrrole (MNXM1100883; metacycM:CPD-20566), C4H2Br3N, charge 0, SMILES BrC1=CNC(Br)=C1Br
- H(+) (MNXM1; mnx:PROTON), H, charge 1, SMILES [H+]
- 2,4-dibromophenol (MNXM34511; chebi:34238), C6H4Br2O, charge 0, SMILES OC1=C(Br)C=C(Br)C=C1
- Reduced-ferredoxins (MNXM681091; seedM:cpd28082), Fe2S2*8, charge 5, SMILES [*][*][Fe+2]1([*][*])S[Fe+3]([*][*])([*][*])S1
- O2 (MNXM735438; chebi:15379), O2, charge 0, SMILES O=O

The same reaction in each source database:
- ModelSEED rxn41934: O2 + 2 H+ + 2,4-Dibromophenol + 2 Reduced-ferredoxins + 2,3,4-tribromo-1H-pyrrole = 2 H2O + 2 Oxidized-ferredoxins + pentabromopseudilin
